Pathway: lipoprotein biosynthesis (diacylglyceryl transfer)
Organism: Paraburkholderia phytofirmans (strain DSM 17436 / LMG 22146 / PsJN) (Burkholderia phytofirmans)

Class: Protein modification

Member: Phosphatidylglycerol--prolipoprotein diacylglyceryl transferase, gene lgt (Bphyt_0990), UniProt B2T152, EC 2.5.1.145
  L-cysteinyl-[prolipoprotein] + a 1,2-diacyl-sn-glycero-3-phospho-(1'-sn-glycerol) = an S-1,2-diacyl-sn-glyceryl-L-cysteinyl-[prolipoprotein] + sn-glycerol 1-phosphate + H(+) [RHEA:56712]
  Location: Cell inner membrane; Multi-pass membrane protein
  Evidence for the pathway: by sequence model
